THOC6: pathway-derived functional interactions
Reactome functional interaction network. Organism: Homo sapiens.

THOC6 acts on [catalysis, same complex, shared input] NXF1, NXF2, NXT1.
THOC6 is acted on by [activation, shared input] AAAS, NDC1, NUP107, NUP133, NUP153, NUP155, NUP160, NUP188, NUP205, NUP210, NUP214, NUP35, NUP37, NUP42, NUP43, NUP50, NUP54, NUP58, NUP62, NUP85, NUP88, NUP93, NUP98, POM121, POM121C, RAE1, RANBP2, SEC13, SEH1L, TPR.
THOC6 is acted on by [catalysis, same complex, shared input] CLP1, CPSF6, CPSF7, NUDT21, PCF11.
THOC6 is functionally linked, without direction, to [same complex, shared input] ALYREF, CASC3, CDC40, CHTOP, CPSF1, CPSF2, CPSF3, CPSF4, CSTF1, CSTF2, CSTF2T, CSTF3, DDX39A, DDX39B, DHX38, EIF4A3, FIP1L1, MAGOH, MAGOHB, NCBP1, NCBP2, PABPN1, PAPOLA, POLDIP3, RBM8A, RNPS1, SARNP, SLU7, SRRM1, SRSF1, SRSF11, SRSF2, SRSF3, SRSF4, SRSF5, SRSF6, SRSF7, SRSF9, SYMPK, U2AF1, U2AF1L4, U2AF2, UPF3B, WDR33, ZC3H11A.
THOC6 is functionally linked, without direction, to [same complex] THOC1, THOC2, THOC3, THOC5, THOC7.